Organism: Aspergillus nidulans (strain FGSC A4 / ATCC 38163 / CBS 112.46 / NRRL 194 / M139) (Emericella nidulans)

Member: Methylisocitrate lyase, mitochondrial, gene mclA, UniProt C8V9Y5, EC 4.1.3.30
  (2S,3R)-3-hydroxybutane-1,2,3-tricarboxylate = pyruvate + succinate [RHEA:16809] PMID:11422389, PMID:16151139
  Cofactors: Mg(2+)
  Location: Mitochondrion matrix
  Function: Catalyzes the formation of pyruvate and succinate from 2-methylisocitrate during the metabolism of endogenous propionyl-CoA.
Member: 2-methylcitrate synthase, mitochondrial, gene mcsA, UniProt Q9TEM3, EC 2.3.3.5, 2.3.3.16
  propanoyl-CoA + oxaloacetate + H2O = (2S,3S)-2-methylcitrate + CoA + H(+) [RHEA:23780] PMID:10712680
  oxaloacetate + acetyl-CoA + H2O = citrate + CoA + H(+) [RHEA:16845] PMID:10712680
  Regulation: Partially inhibited by ATP.
  Location: Mitochondrion matrix
  Function: Catalyzes the synthesis of (2S,3S)-2-methylcitrate from propionyl-CoA and oxaloacetate and also from acetyl-CoA and oxaloacetate with a greater efficiency. Also has citrate synthase activity and can substitute for the loss of citA activity.
  Evidence for the pathway: curator inference

Pathway: propanoate degradation (organic acid metabolism) in Aspergillus nidulans (strain FGSC A4 / ATCC 38163 / CBS 112.46 / NRRL 194 / M139) (Emericella nidulans).
